Organism: Escherichia coli K-12 MG1655
Source: RegulonDB 14.5
Location: 3777399-3781017, forward strand
Promoter sequences: the transcription start is the capital letter

Genes in order:
1. lldP (b3603): lactate/glycolate:H+ symporter LldP
2. lldR (b3604): DNA-binding transcriptional dual regulator LldR
3. lldD (b3605): L-lactate dehydrogenase

Transcription units:
- lldP, lldR, lldD, from promoter lldPp (sigma70), start -110 from lldP, sequence tttcccaattaaaactcacatcaatgttgccaatacataacatttagttaaccattcattGtcattatccctacacaacac; activated by LldR-S-lactate; repressed by LldR, ArcA-phosphorylated. Weak evidence, PMID 18263722, 8407843, 31964733, 8892825.

Operon: lldPRD
